SPC24 (SPC24, NDC80 kinetochore complex component, homolog (S. cerevisiae))
Signalling relations curated in SPIKE. Organism: Homo sapiens.

- Interacts with: ZWINT (Y2H) [PMID 17145710]; NDC80 (Y2H) [PMID 17145710]; SPC25 (Y2H) [PMID 14738735, 17145710]